iZ_1308: Transport; Inner Membrane
Organism: Escherichia coli O157:H7 str. EDL933
11 reactions.

1. Uridine transport in via proton symport (periplasm)
   H+ [periplasm] + Uridine [periplasm] ⇌ H+ [cytosol] + Uridine [cytosol]

2. S-methylmethionine permease (periplasm)
   H+ [periplasm] + S-Methyl-L-methionine [periplasm] → H+ [cytosol] + S-Methyl-L-methionine [cytosol]

3. Acetoacetate transport via proton symport  (periplasm)
   Acetoacetate [periplasm] + H+ [periplasm] ⇌ Acetoacetate [cytosol] + H+ [cytosol]

4. Cytidine transport in via proton symport (periplasm)
   Cytidine [periplasm] + H+ [periplasm] ⇌ Cytidine [cytosol] + H+ [cytosol]

5. Butyrate transport via proton symport, reversible (periplasm)
   Butyrate (n-C4:0) [periplasm] + H+ [periplasm] ⇌ Butyrate (n-C4:0) [cytosol] + H+ [cytosol]

6. 2-O-alpha-mannosyl-D-glycerate transport via PEP:Pyr PTS (periplasm)
   2(alpha-D-Mannosyl)-D-glycerate [periplasm] + Phosphoenolpyruvate [cytosol] → 2(alpha-D-Mannosyl-6-phosphate)-D-glycerate [cytosol] + Pyruvate [cytosol]

7. L-idonate transport via proton symport, reversible (periplasm), EC 3.6.3
   H+ [periplasm] + L-Idonate [periplasm] ⇌ H+ [cytosol] + L-Idonate [cytosol]

8. 5-Dehydro-D-gluconate transport via proton symport, reversible (periplasm)
   5-Dehydro-D-gluconate [periplasm] + H+ [periplasm] ⇌ 5-Dehydro-D-gluconate [cytosol] + H+ [cytosol]

9. L-xylulose transport in via proton symport (periplasm)
   H+ [periplasm] + L-Xylulose [periplasm] → H+ [cytosol] + L-Xylulose [cytosol]

10. D-allose transport via ABC system (periplasm)
   D-Allose [periplasm] + ATP [cytosol] + H2O [cytosol] → ADP [cytosol] + D-Allose [cytosol] + H+ [cytosol] + Phosphate [cytosol]

11. Xanthosine transport via proton symport (periplasm)
   H+ [periplasm] + Xanthosine [periplasm] ⇌ H+ [cytosol] + Xanthosine [cytosol]